MNXR142942: Coprogen exchange

Reaction: Coprogen (MNXM726879) [side 1] = Coprogen (MNXM726879) [side 2]
Mass and charge balanced. Transport between compartments.
Compounds:
- Coprogen (MNXM726879; biggM:cpgn), C35H53FeN6O13, charge 0, SMILES CC(=O)N[C@@H](CCCN([O-])C(=O)/C=C(\C)CCO)C(=O)OCC/C(C)=C/C(=O)N([O-])CCC[C@@H]1NC(=O)[C@H](CCCN([O-])C(=O)/C=C(\C)CCO)NC1=O.[Fe+3]

The same reaction in each source database:
- BiGG EX_cpgn_e (Coprogen exchange): Coprogen [model boundary] = Coprogen [extracellular]
